rhto: Reactions with no subsystem (part 19 of 20)
Organism: Rhodotorula toruloides
2946 reactions and 324 genes.

2671. 1-phosphatidyl-1D-myo-inositol 4,5-bisphosphate (1-18:0, 2-18:2) transport, nucleus-cytoplasm (t_1124)
   1-phosphatidyl-1D-myo-inositol 4,5-bisphosphate (1-18:0, 2-18:2) [nucleus] <=> 1-phosphatidyl-1D-myo-inositol 4,5-bisphosphate (1-18:0, 2-18:2) [cytoplasm]

2672. PI 4,5-P2 phospholipase C (1-18:0, 2-18:2), cytoplasm (t_0852)
   1-phosphatidyl-1D-myo-inositol 4,5-bisphosphate (1-18:0, 2-18:2) + H2O => diglyceride (1-18:0, 2-18:2) + H+ + 1D-myo-inositol 1,4,5-trisphosphate  (cytoplasm)
   Genes: RHTO_03876

2673. PI 4,5-P2 phosphatase (1-18:0, 2-18:2), cytoplasm (t_0987)
   1-phosphatidyl-1D-myo-inositol 4,5-bisphosphate (1-18:0, 2-18:2) + H2O => 1-phosphatidyl-1D-myo-inositol 4-phosphate (1-18:0, 2-18:2) + phosphate  (cytoplasm)
   Genes: RHTO_02964

2674. 1-phosphatidyl-1D-myo-inositol 4-phosphate (1-18:0, 2-18:2) SLIME rxn (t_1529)
   1-phosphatidyl-1D-myo-inositol 4-phosphate (1-18:0, 2-18:2) => 0.28044 C18:2 chain + 0.8631 1-phosphatidyl-1D-myo-inositol backbone + 0.28448 C18:0 chain  (cytoplasm)

2675. 1-phosphatidyl-1D-myo-inositol 4,5-bisphosphate (1-18:0, 2-18:2) transport, cell envelope-cytoplasm (t_1106)
   1-phosphatidyl-1D-myo-inositol 4,5-bisphosphate (1-18:0, 2-18:2) [cell envelope] <=> 1-phosphatidyl-1D-myo-inositol 4,5-bisphosphate (1-18:0, 2-18:2) [cytoplasm]

2676. 1-phosphatidyl-1D-myo-inositol 4,5-bisphosphate (1-18:0, 2-18:2) SLIME rxn (t_1502)
   1-phosphatidyl-1D-myo-inositol 4,5-bisphosphate (1-18:0, 2-18:2) => 0.28044 C18:2 chain + 0.8631 1-phosphatidyl-1D-myo-inositol backbone + 0.28448 C18:0 chain  (cytoplasm)

2677. 1-phosphatidyl-1D-myo-inositol (1-18:0, 2-18:2) SLIME rxn (t_1511)
   1-phosphatidyl-1D-myo-inositol (1-18:0, 2-18:2) => 0.28044 C18:2 chain + 0.8631 1-phosphatidyl-1D-myo-inositol backbone + 0.28448 C18:0 chain  (cytoplasm)

2678. 1-phosphatidyl-1D-myo-inositol 4-phosphate (1-18:0, 2-18:2) transport, cell envelope-ER membrane (t_1391)
   1-phosphatidyl-1D-myo-inositol 4-phosphate (1-18:0, 2-18:2) [cell envelope] <=> 1-phosphatidyl-1D-myo-inositol 4-phosphate (1-18:0, 2-18:2) [endoplasmic reticulum membrane]

2679. PI 4-P phosphatase (1-18:0, 2-18:2), ER membrane (t_0933)
   1-phosphatidyl-1D-myo-inositol 4-phosphate (1-18:0, 2-18:2) + H2O => 1-phosphatidyl-1D-myo-inositol (1-18:0, 2-18:2) + phosphate  (endoplasmic reticulum membrane)
   Genes: RHTO_03093 or RHTO_06596

2680. 1-phosphatidyl-1D-myo-inositol 4,5-bisphosphate (1-18:0, 2-18:2) transport, cell envelope-ER membrane (t_1400)
   1-phosphatidyl-1D-myo-inositol 4,5-bisphosphate (1-18:0, 2-18:2) [cell envelope] <=> 1-phosphatidyl-1D-myo-inositol 4,5-bisphosphate (1-18:0, 2-18:2) [endoplasmic reticulum membrane]

2681. phosphatidylinositol 4-kinase (1-18:2, 2-18:2), cell envelope (t_0641)
   1-phosphatidyl-1D-myo-inositol (1-18:2, 2-18:2) + ATP => 1-phosphatidyl-1D-myo-inositol 4-phosphate (1-18:2, 2-18:2) + H+ + ADP  (cell envelope)
   Genes: RHTO_02338 or RHTO_02780 or RHTO_03971

2682. PI 4-P 5-kinase (1-18:2, 2-18:2), cell envelope (t_0686)
   1-phosphatidyl-1D-myo-inositol 4-phosphate (1-18:2, 2-18:2) + ATP => 1-phosphatidyl-1D-myo-inositol 4,5-bisphosphate (1-18:2, 2-18:2) + H+ + ADP  (cell envelope)
   Genes: RHTO_00646

2683. PI 4,5-P2 phosphatase (1-18:2, 2-18:2), cell envelope (t_0979)
   1-phosphatidyl-1D-myo-inositol 4,5-bisphosphate (1-18:2, 2-18:2) + H2O => 1-phosphatidyl-1D-myo-inositol 4-phosphate (1-18:2, 2-18:2) + phosphate  (cell envelope)
   Genes: RHTO_02964

2684. PI 4-P phosphatase (1-18:2, 2-18:2), cell envelope (t_0916)
   1-phosphatidyl-1D-myo-inositol 4-phosphate (1-18:2, 2-18:2) + H2O => 1-phosphatidyl-1D-myo-inositol (1-18:2, 2-18:2) + phosphate  (cell envelope)
   Genes: RHTO_02964

2685. PI phospholipase B (1-18:2, 2-18:2), cell envelope (t_0842)
   1-phosphatidyl-1D-myo-inositol (1-18:2, 2-18:2) + H2O => linoleate + 1-acylglycerophosphoinositol (18:2) + H+  (cell envelope)
   Genes: RHTO_04785

2686. 1-phosphatidyl-1D-myo-inositol (1-18:2, 2-18:2) transport, ER membrane-cell envelope (t_1347)
   1-phosphatidyl-1D-myo-inositol (1-18:2, 2-18:2) [endoplasmic reticulum membrane] <=> 1-phosphatidyl-1D-myo-inositol (1-18:2, 2-18:2) [cell envelope]

2687. 1-phosphatidyl-1D-myo-inositol 4-phosphate (1-18:2, 2-18:2) transport, cell envelope-cytoplasm (t_1116)
   1-phosphatidyl-1D-myo-inositol 4-phosphate (1-18:2, 2-18:2) [cell envelope] <=> 1-phosphatidyl-1D-myo-inositol 4-phosphate (1-18:2, 2-18:2) [cytoplasm]

2688. PI 4-P phosphatase (1-18:2, 2-18:2), cytoplasm (t_0925)
   1-phosphatidyl-1D-myo-inositol 4-phosphate (1-18:2, 2-18:2) + H2O => 1-phosphatidyl-1D-myo-inositol (1-18:2, 2-18:2) + phosphate  (cytoplasm)
   Genes: RHTO_02964

2689. 1-phosphatidyl-1D-myo-inositol (1-18:2, 2-18:2) transport, cytoplasm-ER membrane (t_1089)
   1-phosphatidyl-1D-myo-inositol (1-18:2, 2-18:2) [cytoplasm] <=> 1-phosphatidyl-1D-myo-inositol (1-18:2, 2-18:2) [endoplasmic reticulum membrane]

2690. 1-phosphatidyl-1D-myo-inositol (1-18:2, 2-18:2) transport, ER membrane-Golgi membrane (t_1275)
   1-phosphatidyl-1D-myo-inositol (1-18:2, 2-18:2) [endoplasmic reticulum membrane] <=> 1-phosphatidyl-1D-myo-inositol (1-18:2, 2-18:2) [Golgi membrane]

2691. phosphatidylinositol 4-kinase (1-18:2, 2-18:2), Golgi membrane (t_0659)
   1-phosphatidyl-1D-myo-inositol (1-18:2, 2-18:2) + ATP => 1-phosphatidyl-1D-myo-inositol 4-phosphate (1-18:2, 2-18:2) + H+ + ADP  (Golgi membrane)
   Genes: (RHTO_04987 and RHTO_02780) or RHTO_03971

2692. PI 4-P phosphatase (1-18:2, 2-18:2), Golgi membrane (t_0943)
   1-phosphatidyl-1D-myo-inositol 4-phosphate (1-18:2, 2-18:2) + H2O => 1-phosphatidyl-1D-myo-inositol (1-18:2, 2-18:2) + phosphate  (Golgi membrane)
   Genes: RHTO_03093 or RHTO_06596

2693. 1-phosphatidyl-1D-myo-inositol (1-18:2, 2-18:2) transport, ER membrane-vacuolar membrane (t_1311)
   1-phosphatidyl-1D-myo-inositol (1-18:2, 2-18:2) [endoplasmic reticulum membrane] <=> 1-phosphatidyl-1D-myo-inositol (1-18:2, 2-18:2) [vacuolar membrane]

2694. phosphatidylinositol 4-kinase (1-18:2, 2-18:2), vacuolar membrane (t_0650)
   1-phosphatidyl-1D-myo-inositol (1-18:2, 2-18:2) + ATP => 1-phosphatidyl-1D-myo-inositol 4-phosphate (1-18:2, 2-18:2) + H+ + ADP  (vacuolar membrane)
   Genes: RHTO_02338

2695. 1-phosphatidyl-1D-myo-inositol (1-18:2, 2-18:2) transport, ER membrane-nucleus (t_1410)
   1-phosphatidyl-1D-myo-inositol (1-18:2, 2-18:2) [endoplasmic reticulum membrane] <=> 1-phosphatidyl-1D-myo-inositol (1-18:2, 2-18:2) [nucleus]

2696. phosphatidylinositol 4-kinase (1-18:2, 2-18:2), nucleus (t_0668)
   1-phosphatidyl-1D-myo-inositol (1-18:2, 2-18:2) + ATP => 1-phosphatidyl-1D-myo-inositol 4-phosphate (1-18:2, 2-18:2) + ADP + H+  (nucleus)
   Genes: RHTO_02780 or RHTO_03971

2697. PI 4-P 5-kinase (1-18:2, 2-18:2), nucleus (t_0677)
   1-phosphatidyl-1D-myo-inositol 4-phosphate (1-18:2, 2-18:2) + ATP => 1-phosphatidyl-1D-myo-inositol 4,5-bisphosphate (1-18:2, 2-18:2) + ADP + H+  (nucleus)
   Genes: RHTO_00646

2698. PI 4,5-P2 phospholipase C (1-18:2, 2-18:2), nucleus (t_0862)
   1-phosphatidyl-1D-myo-inositol 4,5-bisphosphate (1-18:2, 2-18:2) + H2O => diglyceride (1-18:2, 2-18:2) + 1D-myo-inositol 1,4,5-trisphosphate + H+  (nucleus)
   Genes: RHTO_03876

2699. 1-phosphatidyl-1D-myo-inositol 4,5-bisphosphate (1-18:2, 2-18:2) transport, nucleus-cytoplasm (t_1125)
   1-phosphatidyl-1D-myo-inositol 4,5-bisphosphate (1-18:2, 2-18:2) [nucleus] <=> 1-phosphatidyl-1D-myo-inositol 4,5-bisphosphate (1-18:2, 2-18:2) [cytoplasm]

2700. PI 4,5-P2 phospholipase C (1-18:2, 2-18:2), cytoplasm (t_0853)
   1-phosphatidyl-1D-myo-inositol 4,5-bisphosphate (1-18:2, 2-18:2) + H2O => diglyceride (1-18:2, 2-18:2) + H+ + 1D-myo-inositol 1,4,5-trisphosphate  (cytoplasm)
   Genes: RHTO_03876

2701. PI 4,5-P2 phosphatase (1-18:2, 2-18:2), cytoplasm (t_0988)
   1-phosphatidyl-1D-myo-inositol 4,5-bisphosphate (1-18:2, 2-18:2) + H2O => 1-phosphatidyl-1D-myo-inositol 4-phosphate (1-18:2, 2-18:2) + phosphate  (cytoplasm)
   Genes: RHTO_02964

2702. 1-phosphatidyl-1D-myo-inositol 4-phosphate (1-18:2, 2-18:2) SLIME rxn (t_1532)
   1-phosphatidyl-1D-myo-inositol 4-phosphate (1-18:2, 2-18:2) => 0.56088 C18:2 chain + 0.85906 1-phosphatidyl-1D-myo-inositol backbone  (cytoplasm)

2703. 1-phosphatidyl-1D-myo-inositol 4,5-bisphosphate (1-18:2, 2-18:2) transport, cell envelope-cytoplasm (t_1107)
   1-phosphatidyl-1D-myo-inositol 4,5-bisphosphate (1-18:2, 2-18:2) [cell envelope] <=> 1-phosphatidyl-1D-myo-inositol 4,5-bisphosphate (1-18:2, 2-18:2) [cytoplasm]

2704. 1-phosphatidyl-1D-myo-inositol 4,5-bisphosphate (1-18:2, 2-18:2) SLIME rxn (t_1505)
   1-phosphatidyl-1D-myo-inositol 4,5-bisphosphate (1-18:2, 2-18:2) => 0.56088 C18:2 chain + 0.85906 1-phosphatidyl-1D-myo-inositol backbone  (cytoplasm)

2705. 1-phosphatidyl-1D-myo-inositol (1-18:2, 2-18:2) SLIME rxn (t_1514)
   1-phosphatidyl-1D-myo-inositol (1-18:2, 2-18:2) => 0.56088 C18:2 chain + 0.85906 1-phosphatidyl-1D-myo-inositol backbone  (cytoplasm)

2706. 1-phosphatidyl-1D-myo-inositol 4-phosphate (1-18:2, 2-18:2) transport, cell envelope-ER membrane (t_1392)
   1-phosphatidyl-1D-myo-inositol 4-phosphate (1-18:2, 2-18:2) [cell envelope] <=> 1-phosphatidyl-1D-myo-inositol 4-phosphate (1-18:2, 2-18:2) [endoplasmic reticulum membrane]

2707. PI 4-P phosphatase (1-18:2, 2-18:2), ER membrane (t_0934)
   1-phosphatidyl-1D-myo-inositol 4-phosphate (1-18:2, 2-18:2) + H2O => 1-phosphatidyl-1D-myo-inositol (1-18:2, 2-18:2) + phosphate  (endoplasmic reticulum membrane)
   Genes: RHTO_03093 or RHTO_06596

2708. 1-phosphatidyl-1D-myo-inositol 4,5-bisphosphate (1-18:2, 2-18:2) transport, cell envelope-ER membrane (t_1401)
   1-phosphatidyl-1D-myo-inositol 4,5-bisphosphate (1-18:2, 2-18:2) [cell envelope] <=> 1-phosphatidyl-1D-myo-inositol 4,5-bisphosphate (1-18:2, 2-18:2) [endoplasmic reticulum membrane]

2709. phosphatidylinositol 4-kinase (1-18:3, 2-18:2), cell envelope (t_0642)
   1-phosphatidyl-1D-myo-inositol (1-18:3, 2-18:2) + ATP => 1-phosphatidyl-1D-myo-inositol 4-phosphate (1-18:3, 2-18:2) + H+ + ADP  (cell envelope)
   Genes: RHTO_02338 or RHTO_02780 or RHTO_03971

2710. PI 4-P 5-kinase (1-18:3, 2-18:2), cell envelope (t_0687)
   1-phosphatidyl-1D-myo-inositol 4-phosphate (1-18:3, 2-18:2) + ATP => 1-phosphatidyl-1D-myo-inositol 4,5-bisphosphate (1-18:3, 2-18:2) + H+ + ADP  (cell envelope)
   Genes: RHTO_00646

2711. PI 4,5-P2 phosphatase (1-18:3, 2-18:2), cell envelope (t_0980)
   1-phosphatidyl-1D-myo-inositol 4,5-bisphosphate (1-18:3, 2-18:2) + H2O => 1-phosphatidyl-1D-myo-inositol 4-phosphate (1-18:3, 2-18:2) + phosphate  (cell envelope)
   Genes: RHTO_02964

2712. PI 4-P phosphatase (1-18:3, 2-18:2), cell envelope (t_0917)
   1-phosphatidyl-1D-myo-inositol 4-phosphate (1-18:3, 2-18:2) + H2O => 1-phosphatidyl-1D-myo-inositol (1-18:3, 2-18:2) + phosphate  (cell envelope)
   Genes: RHTO_02964

2713. PI phospholipase B (1-18:3, 2-18:2), cell envelope (t_0843)
   1-phosphatidyl-1D-myo-inositol (1-18:3, 2-18:2) + H2O => linoleate + 1-acylglycerophosphoinositol (18:3) + H+  (cell envelope)
   Genes: RHTO_04785

2714. 1-phosphatidyl-1D-myo-inositol (1-18:3, 2-18:2) transport, ER membrane-cell envelope (t_1348)
   1-phosphatidyl-1D-myo-inositol (1-18:3, 2-18:2) [endoplasmic reticulum membrane] <=> 1-phosphatidyl-1D-myo-inositol (1-18:3, 2-18:2) [cell envelope]

2715. 1-phosphatidyl-1D-myo-inositol 4-phosphate (1-18:3, 2-18:2) transport, cell envelope-cytoplasm (t_1117)
   1-phosphatidyl-1D-myo-inositol 4-phosphate (1-18:3, 2-18:2) [cell envelope] <=> 1-phosphatidyl-1D-myo-inositol 4-phosphate (1-18:3, 2-18:2) [cytoplasm]

2716. PI 4-P phosphatase (1-18:3, 2-18:2), cytoplasm (t_0926)
   1-phosphatidyl-1D-myo-inositol 4-phosphate (1-18:3, 2-18:2) + H2O => 1-phosphatidyl-1D-myo-inositol (1-18:3, 2-18:2) + phosphate  (cytoplasm)
   Genes: RHTO_02964

2717. 1-phosphatidyl-1D-myo-inositol (1-18:3, 2-18:2) transport, cytoplasm-ER membrane (t_1090)
   1-phosphatidyl-1D-myo-inositol (1-18:3, 2-18:2) [cytoplasm] <=> 1-phosphatidyl-1D-myo-inositol (1-18:3, 2-18:2) [endoplasmic reticulum membrane]

2718. 1-phosphatidyl-1D-myo-inositol (1-18:3, 2-18:2) transport, ER membrane-Golgi membrane (t_1276)
   1-phosphatidyl-1D-myo-inositol (1-18:3, 2-18:2) [endoplasmic reticulum membrane] <=> 1-phosphatidyl-1D-myo-inositol (1-18:3, 2-18:2) [Golgi membrane]

2719. phosphatidylinositol 4-kinase (1-18:3, 2-18:2), Golgi membrane (t_0660)
   1-phosphatidyl-1D-myo-inositol (1-18:3, 2-18:2) + ATP => 1-phosphatidyl-1D-myo-inositol 4-phosphate (1-18:3, 2-18:2) + H+ + ADP  (Golgi membrane)
   Genes: (RHTO_04987 and RHTO_02780) or RHTO_03971

2720. PI 4-P phosphatase (1-18:3, 2-18:2), Golgi membrane (t_0944)
   1-phosphatidyl-1D-myo-inositol 4-phosphate (1-18:3, 2-18:2) + H2O => 1-phosphatidyl-1D-myo-inositol (1-18:3, 2-18:2) + phosphate  (Golgi membrane)
   Genes: RHTO_03093 or RHTO_06596

2721. 1-phosphatidyl-1D-myo-inositol (1-18:3, 2-18:2) transport, ER membrane-vacuolar membrane (t_1312)
   1-phosphatidyl-1D-myo-inositol (1-18:3, 2-18:2) [endoplasmic reticulum membrane] <=> 1-phosphatidyl-1D-myo-inositol (1-18:3, 2-18:2) [vacuolar membrane]

2722. phosphatidylinositol 4-kinase (1-18:3, 2-18:2), vacuolar membrane (t_0651)
   1-phosphatidyl-1D-myo-inositol (1-18:3, 2-18:2) + ATP => 1-phosphatidyl-1D-myo-inositol 4-phosphate (1-18:3, 2-18:2) + H+ + ADP  (vacuolar membrane)
   Genes: RHTO_02338

2723. 1-phosphatidyl-1D-myo-inositol (1-18:3, 2-18:2) transport, ER membrane-nucleus (t_1411)
   1-phosphatidyl-1D-myo-inositol (1-18:3, 2-18:2) [endoplasmic reticulum membrane] <=> 1-phosphatidyl-1D-myo-inositol (1-18:3, 2-18:2) [nucleus]

2724. phosphatidylinositol 4-kinase (1-18:3, 2-18:2), nucleus (t_0669)
   1-phosphatidyl-1D-myo-inositol (1-18:3, 2-18:2) + ATP => 1-phosphatidyl-1D-myo-inositol 4-phosphate (1-18:3, 2-18:2) + ADP + H+  (nucleus)
   Genes: RHTO_02780 or RHTO_03971

2725. PI 4-P 5-kinase (1-18:3, 2-18:2), nucleus (t_0678)
   1-phosphatidyl-1D-myo-inositol 4-phosphate (1-18:3, 2-18:2) + ATP => 1-phosphatidyl-1D-myo-inositol 4,5-bisphosphate (1-18:3, 2-18:2) + ADP + H+  (nucleus)
   Genes: RHTO_00646

2726. PI 4,5-P2 phospholipase C (1-18:3, 2-18:2), nucleus (t_0863)
   1-phosphatidyl-1D-myo-inositol 4,5-bisphosphate (1-18:3, 2-18:2) + H2O => diglyceride (1-18:3, 2-18:2) + 1D-myo-inositol 1,4,5-trisphosphate + H+  (nucleus)
   Genes: RHTO_03876

2727. 1-phosphatidyl-1D-myo-inositol 4,5-bisphosphate (1-18:3, 2-18:2) transport, nucleus-cytoplasm (t_1126)
   1-phosphatidyl-1D-myo-inositol 4,5-bisphosphate (1-18:3, 2-18:2) [nucleus] <=> 1-phosphatidyl-1D-myo-inositol 4,5-bisphosphate (1-18:3, 2-18:2) [cytoplasm]

2728. PI 4,5-P2 phospholipase C (1-18:3, 2-18:2), cytoplasm (t_0854)
   1-phosphatidyl-1D-myo-inositol 4,5-bisphosphate (1-18:3, 2-18:2) + H2O => diglyceride (1-18:3, 2-18:2) + H+ + 1D-myo-inositol 1,4,5-trisphosphate  (cytoplasm)
   Genes: RHTO_03876

2729. PI 4,5-P2 phosphatase (1-18:3, 2-18:2), cytoplasm (t_0989)
   1-phosphatidyl-1D-myo-inositol 4,5-bisphosphate (1-18:3, 2-18:2) + H2O => 1-phosphatidyl-1D-myo-inositol 4-phosphate (1-18:3, 2-18:2) + phosphate  (cytoplasm)
   Genes: RHTO_02964

2730. 1-phosphatidyl-1D-myo-inositol 4-phosphate (1-18:3, 2-18:2) SLIME rxn (t_1534)
   1-phosphatidyl-1D-myo-inositol 4-phosphate (1-18:3, 2-18:2) => 0.28044 C18:2 chain + 0.27843 C18:3 chain + 0.85705 1-phosphatidyl-1D-myo-inositol backbone  (cytoplasm)

2731. 1-phosphatidyl-1D-myo-inositol 4,5-bisphosphate (1-18:3, 2-18:2) transport, cell envelope-cytoplasm (t_1108)
   1-phosphatidyl-1D-myo-inositol 4,5-bisphosphate (1-18:3, 2-18:2) [cell envelope] <=> 1-phosphatidyl-1D-myo-inositol 4,5-bisphosphate (1-18:3, 2-18:2) [cytoplasm]

2732. 1-phosphatidyl-1D-myo-inositol 4,5-bisphosphate (1-18:3, 2-18:2) SLIME rxn (t_1507)
   1-phosphatidyl-1D-myo-inositol 4,5-bisphosphate (1-18:3, 2-18:2) => 0.28044 C18:2 chain + 0.27843 C18:3 chain + 0.85705 1-phosphatidyl-1D-myo-inositol backbone  (cytoplasm)

2733. 1-phosphatidyl-1D-myo-inositol (1-18:3, 2-18:2) SLIME rxn (t_1516)
   1-phosphatidyl-1D-myo-inositol (1-18:3, 2-18:2) => 0.28044 C18:2 chain + 0.27843 C18:3 chain + 0.85705 1-phosphatidyl-1D-myo-inositol backbone  (cytoplasm)

2734. 1-phosphatidyl-1D-myo-inositol 4-phosphate (1-18:3, 2-18:2) transport, cell envelope-ER membrane (t_1393)
   1-phosphatidyl-1D-myo-inositol 4-phosphate (1-18:3, 2-18:2) [cell envelope] <=> 1-phosphatidyl-1D-myo-inositol 4-phosphate (1-18:3, 2-18:2) [endoplasmic reticulum membrane]

2735. PI 4-P phosphatase (1-18:3, 2-18:2), ER membrane (t_0935)
   1-phosphatidyl-1D-myo-inositol 4-phosphate (1-18:3, 2-18:2) + H2O => 1-phosphatidyl-1D-myo-inositol (1-18:3, 2-18:2) + phosphate  (endoplasmic reticulum membrane)
   Genes: RHTO_03093 or RHTO_06596

2736. 1-phosphatidyl-1D-myo-inositol 4,5-bisphosphate (1-18:3, 2-18:2) transport, cell envelope-ER membrane (t_1402)
   1-phosphatidyl-1D-myo-inositol 4,5-bisphosphate (1-18:3, 2-18:2) [cell envelope] <=> 1-phosphatidyl-1D-myo-inositol 4,5-bisphosphate (1-18:3, 2-18:2) [endoplasmic reticulum membrane]

2737. phosphatidylinositol 4-kinase (1-16:0, 2-18:3), cell envelope (t_0643)
   1-phosphatidyl-1D-myo-inositol (1-16:0, 2-18:3) + ATP => 1-phosphatidyl-1D-myo-inositol 4-phosphate (1-16:0, 2-18:3) + H+ + ADP  (cell envelope)
   Genes: RHTO_02338 or RHTO_02780 or RHTO_03971

2738. PI 4-P 5-kinase (1-16:0, 2-18:3), cell envelope (t_0688)
   1-phosphatidyl-1D-myo-inositol 4-phosphate (1-16:0, 2-18:3) + ATP => 1-phosphatidyl-1D-myo-inositol 4,5-bisphosphate (1-16:0, 2-18:3) + H+ + ADP  (cell envelope)
   Genes: RHTO_00646

2739. PI 4,5-P2 phosphatase (1-16:0, 2-18:3), cell envelope (t_0981)
   1-phosphatidyl-1D-myo-inositol 4,5-bisphosphate (1-16:0, 2-18:3) + H2O => 1-phosphatidyl-1D-myo-inositol 4-phosphate (1-16:0, 2-18:3) + phosphate  (cell envelope)
   Genes: RHTO_02964

2740. PI 4-P phosphatase (1-16:0, 2-18:3), cell envelope (t_0918)
   1-phosphatidyl-1D-myo-inositol 4-phosphate (1-16:0, 2-18:3) + H2O => 1-phosphatidyl-1D-myo-inositol (1-16:0, 2-18:3) + phosphate  (cell envelope)
   Genes: RHTO_02964

2741. PI phospholipase B (1-16:0, 2-18:3), cell envelope (t_0844)
   1-phosphatidyl-1D-myo-inositol (1-16:0, 2-18:3) + H2O => linolenate + H+ + 1-acylglycerophosphoinositol (16:0)  (cell envelope)
   Genes: RHTO_04785

2742. 1-phosphatidyl-1D-myo-inositol (1-16:0, 2-18:3) transport, ER membrane-cell envelope (t_1349)
   1-phosphatidyl-1D-myo-inositol (1-16:0, 2-18:3) [endoplasmic reticulum membrane] <=> 1-phosphatidyl-1D-myo-inositol (1-16:0, 2-18:3) [cell envelope]

2743. 1-phosphatidyl-1D-myo-inositol 4-phosphate (1-16:0, 2-18:3) transport, cell envelope-cytoplasm (t_1118)
   1-phosphatidyl-1D-myo-inositol 4-phosphate (1-16:0, 2-18:3) [cell envelope] <=> 1-phosphatidyl-1D-myo-inositol 4-phosphate (1-16:0, 2-18:3) [cytoplasm]

2744. PI 4-P phosphatase (1-16:0, 2-18:3), cytoplasm (t_0927)
   1-phosphatidyl-1D-myo-inositol 4-phosphate (1-16:0, 2-18:3) + H2O => 1-phosphatidyl-1D-myo-inositol (1-16:0, 2-18:3) + phosphate  (cytoplasm)
   Genes: RHTO_02964

2745. 1-phosphatidyl-1D-myo-inositol (1-16:0, 2-18:3) transport, cytoplasm-ER membrane (t_1091)
   1-phosphatidyl-1D-myo-inositol (1-16:0, 2-18:3) [cytoplasm] <=> 1-phosphatidyl-1D-myo-inositol (1-16:0, 2-18:3) [endoplasmic reticulum membrane]

2746. 1-phosphatidyl-1D-myo-inositol (1-16:0, 2-18:3) transport, ER membrane-Golgi membrane (t_1277)
   1-phosphatidyl-1D-myo-inositol (1-16:0, 2-18:3) [endoplasmic reticulum membrane] <=> 1-phosphatidyl-1D-myo-inositol (1-16:0, 2-18:3) [Golgi membrane]

2747. phosphatidylinositol 4-kinase (1-16:0, 2-18:3), Golgi membrane (t_0661)
   1-phosphatidyl-1D-myo-inositol (1-16:0, 2-18:3) + ATP => 1-phosphatidyl-1D-myo-inositol 4-phosphate (1-16:0, 2-18:3) + H+ + ADP  (Golgi membrane)
   Genes: (RHTO_04987 and RHTO_02780) or RHTO_03971

2748. PI 4-P phosphatase (1-16:0, 2-18:3), Golgi membrane (t_0945)
   1-phosphatidyl-1D-myo-inositol 4-phosphate (1-16:0, 2-18:3) + H2O => 1-phosphatidyl-1D-myo-inositol (1-16:0, 2-18:3) + phosphate  (Golgi membrane)
   Genes: RHTO_03093 or RHTO_06596

2749. 1-phosphatidyl-1D-myo-inositol (1-16:0, 2-18:3) transport, ER membrane-vacuolar membrane (t_1313)
   1-phosphatidyl-1D-myo-inositol (1-16:0, 2-18:3) [endoplasmic reticulum membrane] <=> 1-phosphatidyl-1D-myo-inositol (1-16:0, 2-18:3) [vacuolar membrane]

2750. phosphatidylinositol 4-kinase (1-16:0, 2-18:3), vacuolar membrane (t_0652)
   1-phosphatidyl-1D-myo-inositol (1-16:0, 2-18:3) + ATP => 1-phosphatidyl-1D-myo-inositol 4-phosphate (1-16:0, 2-18:3) + H+ + ADP  (vacuolar membrane)
   Genes: RHTO_02338

2751. 1-phosphatidyl-1D-myo-inositol (1-16:0, 2-18:3) transport, ER membrane-nucleus (t_1412)
   1-phosphatidyl-1D-myo-inositol (1-16:0, 2-18:3) [endoplasmic reticulum membrane] <=> 1-phosphatidyl-1D-myo-inositol (1-16:0, 2-18:3) [nucleus]

2752. phosphatidylinositol 4-kinase (1-16:0, 2-18:3), nucleus (t_0670)
   1-phosphatidyl-1D-myo-inositol (1-16:0, 2-18:3) + ATP => 1-phosphatidyl-1D-myo-inositol 4-phosphate (1-16:0, 2-18:3) + ADP + H+  (nucleus)
   Genes: RHTO_02780 or RHTO_03971

2753. PI 4-P 5-kinase (1-16:0, 2-18:3), nucleus (t_0679)
   1-phosphatidyl-1D-myo-inositol 4-phosphate (1-16:0, 2-18:3) + ATP => 1-phosphatidyl-1D-myo-inositol 4,5-bisphosphate (1-16:0, 2-18:3) + ADP + H+  (nucleus)
   Genes: RHTO_00646

2754. PI 4,5-P2 phospholipase C (1-16:0, 2-18:3), nucleus (t_0864)
   1-phosphatidyl-1D-myo-inositol 4,5-bisphosphate (1-16:0, 2-18:3) + H2O => diglyceride (1-16:0, 2-18:3) + 1D-myo-inositol 1,4,5-trisphosphate + H+  (nucleus)
   Genes: RHTO_03876

2755. 1-phosphatidyl-1D-myo-inositol 4,5-bisphosphate (1-16:0, 2-18:3) transport, nucleus-cytoplasm (t_1127)
   1-phosphatidyl-1D-myo-inositol 4,5-bisphosphate (1-16:0, 2-18:3) [nucleus] <=> 1-phosphatidyl-1D-myo-inositol 4,5-bisphosphate (1-16:0, 2-18:3) [cytoplasm]

2756. PI 4,5-P2 phospholipase C (1-16:0, 2-18:3), cytoplasm (t_0855)
   1-phosphatidyl-1D-myo-inositol 4,5-bisphosphate (1-16:0, 2-18:3) + H2O => diglyceride (1-16:0, 2-18:3) + H+ + 1D-myo-inositol 1,4,5-trisphosphate  (cytoplasm)
   Genes: RHTO_03876

2757. PI 4,5-P2 phosphatase (1-16:0, 2-18:3), cytoplasm (t_0990)
   1-phosphatidyl-1D-myo-inositol 4,5-bisphosphate (1-16:0, 2-18:3) + H2O => 1-phosphatidyl-1D-myo-inositol 4-phosphate (1-16:0, 2-18:3) + phosphate  (cytoplasm)
   Genes: RHTO_02964

2758. 1-phosphatidyl-1D-myo-inositol 4-phosphate (1-16:0, 2-18:3) SLIME rxn (t_1528)
   1-phosphatidyl-1D-myo-inositol 4-phosphate (1-16:0, 2-18:3) => 0.27843 C18:3 chain + 0.83303 1-phosphatidyl-1D-myo-inositol backbone + 0.25642 C16:0 chain  (cytoplasm)

2759. 1-phosphatidyl-1D-myo-inositol 4,5-bisphosphate (1-16:0, 2-18:3) transport, cell envelope-cytoplasm (t_1109)
   1-phosphatidyl-1D-myo-inositol 4,5-bisphosphate (1-16:0, 2-18:3) [cell envelope] <=> 1-phosphatidyl-1D-myo-inositol 4,5-bisphosphate (1-16:0, 2-18:3) [cytoplasm]

2760. 1-phosphatidyl-1D-myo-inositol 4,5-bisphosphate (1-16:0, 2-18:3) SLIME rxn (t_1501)
   1-phosphatidyl-1D-myo-inositol 4,5-bisphosphate (1-16:0, 2-18:3) => 0.27843 C18:3 chain + 0.83303 1-phosphatidyl-1D-myo-inositol backbone + 0.25642 C16:0 chain  (cytoplasm)

2761. 1-phosphatidyl-1D-myo-inositol (1-16:0, 2-18:3) SLIME rxn (t_1510)
   1-phosphatidyl-1D-myo-inositol (1-16:0, 2-18:3) => 0.27843 C18:3 chain + 0.83303 1-phosphatidyl-1D-myo-inositol backbone + 0.25642 C16:0 chain  (cytoplasm)

2762. 1-phosphatidyl-1D-myo-inositol 4-phosphate (1-16:0, 2-18:3) transport, cell envelope-ER membrane (t_1394)
   1-phosphatidyl-1D-myo-inositol 4-phosphate (1-16:0, 2-18:3) [cell envelope] <=> 1-phosphatidyl-1D-myo-inositol 4-phosphate (1-16:0, 2-18:3) [endoplasmic reticulum membrane]

2763. PI 4-P phosphatase (1-16:0, 2-18:3), ER membrane (t_0936)
   1-phosphatidyl-1D-myo-inositol 4-phosphate (1-16:0, 2-18:3) + H2O => 1-phosphatidyl-1D-myo-inositol (1-16:0, 2-18:3) + phosphate  (endoplasmic reticulum membrane)
   Genes: RHTO_03093 or RHTO_06596

2764. 1-phosphatidyl-1D-myo-inositol 4,5-bisphosphate (1-16:0, 2-18:3) transport, cell envelope-ER membrane (t_1403)
   1-phosphatidyl-1D-myo-inositol 4,5-bisphosphate (1-16:0, 2-18:3) [cell envelope] <=> 1-phosphatidyl-1D-myo-inositol 4,5-bisphosphate (1-16:0, 2-18:3) [endoplasmic reticulum membrane]

2765. phosphatidylinositol 4-kinase (1-18:0, 2-18:3), cell envelope (t_0644)
   1-phosphatidyl-1D-myo-inositol (1-18:0, 2-18:3) + ATP => 1-phosphatidyl-1D-myo-inositol 4-phosphate (1-18:0, 2-18:3) + H+ + ADP  (cell envelope)
   Genes: RHTO_02338 or RHTO_02780 or RHTO_03971

2766. PI 4-P 5-kinase (1-18:0, 2-18:3), cell envelope (t_0689)
   1-phosphatidyl-1D-myo-inositol 4-phosphate (1-18:0, 2-18:3) + ATP => 1-phosphatidyl-1D-myo-inositol 4,5-bisphosphate (1-18:0, 2-18:3) + H+ + ADP  (cell envelope)
   Genes: RHTO_00646

2767. PI 4,5-P2 phosphatase (1-18:0, 2-18:3), cell envelope (t_0982)
   1-phosphatidyl-1D-myo-inositol 4,5-bisphosphate (1-18:0, 2-18:3) + H2O => 1-phosphatidyl-1D-myo-inositol 4-phosphate (1-18:0, 2-18:3) + phosphate  (cell envelope)
   Genes: RHTO_02964

2768. PI 4-P phosphatase (1-18:0, 2-18:3), cell envelope (t_0919)
   1-phosphatidyl-1D-myo-inositol 4-phosphate (1-18:0, 2-18:3) + H2O => 1-phosphatidyl-1D-myo-inositol (1-18:0, 2-18:3) + phosphate  (cell envelope)
   Genes: RHTO_02964

2769. PI phospholipase B (1-18:0, 2-18:3), cell envelope (t_0845)
   1-phosphatidyl-1D-myo-inositol (1-18:0, 2-18:3) + H2O => linolenate + H+ + 1-acylglycerophosphoinositol (18:0)  (cell envelope)
   Genes: RHTO_04785

2770. 1-phosphatidyl-1D-myo-inositol (1-18:0, 2-18:3) transport, ER membrane-cell envelope (t_1350)
   1-phosphatidyl-1D-myo-inositol (1-18:0, 2-18:3) [endoplasmic reticulum membrane] <=> 1-phosphatidyl-1D-myo-inositol (1-18:0, 2-18:3) [cell envelope]

2771. 1-phosphatidyl-1D-myo-inositol 4-phosphate (1-18:0, 2-18:3) transport, cell envelope-cytoplasm (t_1119)
   1-phosphatidyl-1D-myo-inositol 4-phosphate (1-18:0, 2-18:3) [cell envelope] <=> 1-phosphatidyl-1D-myo-inositol 4-phosphate (1-18:0, 2-18:3) [cytoplasm]

2772. PI 4-P phosphatase (1-18:0, 2-18:3), cytoplasm (t_0928)
   1-phosphatidyl-1D-myo-inositol 4-phosphate (1-18:0, 2-18:3) + H2O => 1-phosphatidyl-1D-myo-inositol (1-18:0, 2-18:3) + phosphate  (cytoplasm)
   Genes: RHTO_02964

2773. 1-phosphatidyl-1D-myo-inositol (1-18:0, 2-18:3) transport, cytoplasm-ER membrane (t_1092)
   1-phosphatidyl-1D-myo-inositol (1-18:0, 2-18:3) [cytoplasm] <=> 1-phosphatidyl-1D-myo-inositol (1-18:0, 2-18:3) [endoplasmic reticulum membrane]

2774. 1-phosphatidyl-1D-myo-inositol (1-18:0, 2-18:3) transport, ER membrane-Golgi membrane (t_1278)
   1-phosphatidyl-1D-myo-inositol (1-18:0, 2-18:3) [endoplasmic reticulum membrane] <=> 1-phosphatidyl-1D-myo-inositol (1-18:0, 2-18:3) [Golgi membrane]

2775. phosphatidylinositol 4-kinase (1-18:0, 2-18:3), Golgi membrane (t_0662)
   1-phosphatidyl-1D-myo-inositol (1-18:0, 2-18:3) + ATP => 1-phosphatidyl-1D-myo-inositol 4-phosphate (1-18:0, 2-18:3) + H+ + ADP  (Golgi membrane)
   Genes: (RHTO_04987 and RHTO_02780) or RHTO_03971

2776. PI 4-P phosphatase (1-18:0, 2-18:3), Golgi membrane (t_0946)
   1-phosphatidyl-1D-myo-inositol 4-phosphate (1-18:0, 2-18:3) + H2O => 1-phosphatidyl-1D-myo-inositol (1-18:0, 2-18:3) + phosphate  (Golgi membrane)
   Genes: RHTO_03093 or RHTO_06596

2777. 1-phosphatidyl-1D-myo-inositol (1-18:0, 2-18:3) transport, ER membrane-vacuolar membrane (t_1314)
   1-phosphatidyl-1D-myo-inositol (1-18:0, 2-18:3) [endoplasmic reticulum membrane] <=> 1-phosphatidyl-1D-myo-inositol (1-18:0, 2-18:3) [vacuolar membrane]

2778. phosphatidylinositol 4-kinase (1-18:0, 2-18:3), vacuolar membrane (t_0653)
   1-phosphatidyl-1D-myo-inositol (1-18:0, 2-18:3) + ATP => 1-phosphatidyl-1D-myo-inositol 4-phosphate (1-18:0, 2-18:3) + H+ + ADP  (vacuolar membrane)
   Genes: RHTO_02338

2779. 1-phosphatidyl-1D-myo-inositol (1-18:0, 2-18:3) transport, ER membrane-nucleus (t_1413)
   1-phosphatidyl-1D-myo-inositol (1-18:0, 2-18:3) [endoplasmic reticulum membrane] <=> 1-phosphatidyl-1D-myo-inositol (1-18:0, 2-18:3) [nucleus]

2780. phosphatidylinositol 4-kinase (1-18:0, 2-18:3), nucleus (t_0671)
   1-phosphatidyl-1D-myo-inositol (1-18:0, 2-18:3) + ATP => 1-phosphatidyl-1D-myo-inositol 4-phosphate (1-18:0, 2-18:3) + ADP + H+  (nucleus)
   Genes: RHTO_02780 or RHTO_03971

2781. PI 4-P 5-kinase (1-18:0, 2-18:3), nucleus (t_0680)
   1-phosphatidyl-1D-myo-inositol 4-phosphate (1-18:0, 2-18:3) + ATP => 1-phosphatidyl-1D-myo-inositol 4,5-bisphosphate (1-18:0, 2-18:3) + ADP + H+  (nucleus)
   Genes: RHTO_00646

2782. PI 4,5-P2 phospholipase C (1-18:0, 2-18:3), nucleus (t_0865)
   1-phosphatidyl-1D-myo-inositol 4,5-bisphosphate (1-18:0, 2-18:3) + H2O => diglyceride (1-18:0, 2-18:3) + 1D-myo-inositol 1,4,5-trisphosphate + H+  (nucleus)
   Genes: RHTO_03876

2783. 1-phosphatidyl-1D-myo-inositol 4,5-bisphosphate (1-18:0, 2-18:3) transport, nucleus-cytoplasm (t_1128)
   1-phosphatidyl-1D-myo-inositol 4,5-bisphosphate (1-18:0, 2-18:3) [nucleus] <=> 1-phosphatidyl-1D-myo-inositol 4,5-bisphosphate (1-18:0, 2-18:3) [cytoplasm]

2784. PI 4,5-P2 phospholipase C (1-18:0, 2-18:3), cytoplasm (t_0856)
   1-phosphatidyl-1D-myo-inositol 4,5-bisphosphate (1-18:0, 2-18:3) + H2O => diglyceride (1-18:0, 2-18:3) + H+ + 1D-myo-inositol 1,4,5-trisphosphate  (cytoplasm)
   Genes: RHTO_03876

2785. PI 4,5-P2 phosphatase (1-18:0, 2-18:3), cytoplasm (t_0991)
   1-phosphatidyl-1D-myo-inositol 4,5-bisphosphate (1-18:0, 2-18:3) + H2O => 1-phosphatidyl-1D-myo-inositol 4-phosphate (1-18:0, 2-18:3) + phosphate  (cytoplasm)
   Genes: RHTO_02964

2786. 1-phosphatidyl-1D-myo-inositol 4-phosphate (1-18:0, 2-18:3) SLIME rxn (t_1530)
   1-phosphatidyl-1D-myo-inositol 4-phosphate (1-18:0, 2-18:3) => 0.27843 C18:3 chain + 0.86109 1-phosphatidyl-1D-myo-inositol backbone + 0.28448 C18:0 chain  (cytoplasm)

2787. 1-phosphatidyl-1D-myo-inositol 4,5-bisphosphate (1-18:0, 2-18:3) transport, cell envelope-cytoplasm (t_1110)
   1-phosphatidyl-1D-myo-inositol 4,5-bisphosphate (1-18:0, 2-18:3) [cell envelope] <=> 1-phosphatidyl-1D-myo-inositol 4,5-bisphosphate (1-18:0, 2-18:3) [cytoplasm]

2788. 1-phosphatidyl-1D-myo-inositol 4,5-bisphosphate (1-18:0, 2-18:3) SLIME rxn (t_1503)
   1-phosphatidyl-1D-myo-inositol 4,5-bisphosphate (1-18:0, 2-18:3) => 0.27843 C18:3 chain + 0.86109 1-phosphatidyl-1D-myo-inositol backbone + 0.28448 C18:0 chain  (cytoplasm)

2789. 1-phosphatidyl-1D-myo-inositol (1-18:0, 2-18:3) SLIME rxn (t_1512)
   1-phosphatidyl-1D-myo-inositol (1-18:0, 2-18:3) => 0.27843 C18:3 chain + 0.86109 1-phosphatidyl-1D-myo-inositol backbone + 0.28448 C18:0 chain  (cytoplasm)

2790. 1-phosphatidyl-1D-myo-inositol 4-phosphate (1-18:0, 2-18:3) transport, cell envelope-ER membrane (t_1395)
   1-phosphatidyl-1D-myo-inositol 4-phosphate (1-18:0, 2-18:3) [cell envelope] <=> 1-phosphatidyl-1D-myo-inositol 4-phosphate (1-18:0, 2-18:3) [endoplasmic reticulum membrane]

2791. PI 4-P phosphatase (1-18:0, 2-18:3), ER membrane (t_0937)
   1-phosphatidyl-1D-myo-inositol 4-phosphate (1-18:0, 2-18:3) + H2O => 1-phosphatidyl-1D-myo-inositol (1-18:0, 2-18:3) + phosphate  (endoplasmic reticulum membrane)
   Genes: RHTO_03093 or RHTO_06596

2792. 1-phosphatidyl-1D-myo-inositol 4,5-bisphosphate (1-18:0, 2-18:3) transport, cell envelope-ER membrane (t_1404)
   1-phosphatidyl-1D-myo-inositol 4,5-bisphosphate (1-18:0, 2-18:3) [cell envelope] <=> 1-phosphatidyl-1D-myo-inositol 4,5-bisphosphate (1-18:0, 2-18:3) [endoplasmic reticulum membrane]

2793. phosphatidylinositol 4-kinase (1-18:3, 2-18:3), cell envelope (t_0645)
   1-phosphatidyl-1D-myo-inositol (1-18:3, 2-18:3) + ATP => 1-phosphatidyl-1D-myo-inositol 4-phosphate (1-18:3, 2-18:3) + H+ + ADP  (cell envelope)
   Genes: RHTO_02338 or RHTO_02780 or RHTO_03971

2794. PI 4-P 5-kinase (1-18:3, 2-18:3), cell envelope (t_0690)
   1-phosphatidyl-1D-myo-inositol 4-phosphate (1-18:3, 2-18:3) + ATP => 1-phosphatidyl-1D-myo-inositol 4,5-bisphosphate (1-18:3, 2-18:3) + H+ + ADP  (cell envelope)
   Genes: RHTO_00646

2795. PI 4,5-P2 phosphatase (1-18:3, 2-18:3), cell envelope (t_0983)
   1-phosphatidyl-1D-myo-inositol 4,5-bisphosphate (1-18:3, 2-18:3) + H2O => 1-phosphatidyl-1D-myo-inositol 4-phosphate (1-18:3, 2-18:3) + phosphate  (cell envelope)
   Genes: RHTO_02964

2796. PI 4-P phosphatase (1-18:3, 2-18:3), cell envelope (t_0920)
   1-phosphatidyl-1D-myo-inositol 4-phosphate (1-18:3, 2-18:3) + H2O => 1-phosphatidyl-1D-myo-inositol (1-18:3, 2-18:3) + phosphate  (cell envelope)
   Genes: RHTO_02964

2797. PI phospholipase B (1-18:3, 2-18:3), cell envelope (t_0846)
   1-phosphatidyl-1D-myo-inositol (1-18:3, 2-18:3) + H2O => linolenate + 1-acylglycerophosphoinositol (18:3) + H+  (cell envelope)
   Genes: RHTO_04785

2798. 1-phosphatidyl-1D-myo-inositol (1-18:3, 2-18:3) transport, ER membrane-cell envelope (t_1351)
   1-phosphatidyl-1D-myo-inositol (1-18:3, 2-18:3) [endoplasmic reticulum membrane] <=> 1-phosphatidyl-1D-myo-inositol (1-18:3, 2-18:3) [cell envelope]

2799. 1-phosphatidyl-1D-myo-inositol 4-phosphate (1-18:3, 2-18:3) transport, cell envelope-cytoplasm (t_1120)
   1-phosphatidyl-1D-myo-inositol 4-phosphate (1-18:3, 2-18:3) [cell envelope] <=> 1-phosphatidyl-1D-myo-inositol 4-phosphate (1-18:3, 2-18:3) [cytoplasm]

2800. PI 4-P phosphatase (1-18:3, 2-18:3), cytoplasm (t_0929)
   1-phosphatidyl-1D-myo-inositol 4-phosphate (1-18:3, 2-18:3) + H2O => 1-phosphatidyl-1D-myo-inositol (1-18:3, 2-18:3) + phosphate  (cytoplasm)
   Genes: RHTO_02964

2801. 1-phosphatidyl-1D-myo-inositol (1-18:3, 2-18:3) transport, cytoplasm-ER membrane (t_1093)
   1-phosphatidyl-1D-myo-inositol (1-18:3, 2-18:3) [cytoplasm] <=> 1-phosphatidyl-1D-myo-inositol (1-18:3, 2-18:3) [endoplasmic reticulum membrane]

2802. 1-phosphatidyl-1D-myo-inositol (1-18:3, 2-18:3) transport, ER membrane-Golgi membrane (t_1279)
   1-phosphatidyl-1D-myo-inositol (1-18:3, 2-18:3) [endoplasmic reticulum membrane] <=> 1-phosphatidyl-1D-myo-inositol (1-18:3, 2-18:3) [Golgi membrane]

2803. phosphatidylinositol 4-kinase (1-18:3, 2-18:3), Golgi membrane (t_0663)
   1-phosphatidyl-1D-myo-inositol (1-18:3, 2-18:3) + ATP => 1-phosphatidyl-1D-myo-inositol 4-phosphate (1-18:3, 2-18:3) + H+ + ADP  (Golgi membrane)
   Genes: (RHTO_04987 and RHTO_02780) or RHTO_03971

2804. PI 4-P phosphatase (1-18:3, 2-18:3), Golgi membrane (t_0947)
   1-phosphatidyl-1D-myo-inositol 4-phosphate (1-18:3, 2-18:3) + H2O => 1-phosphatidyl-1D-myo-inositol (1-18:3, 2-18:3) + phosphate  (Golgi membrane)
   Genes: RHTO_03093 or RHTO_06596

2805. 1-phosphatidyl-1D-myo-inositol (1-18:3, 2-18:3) transport, ER membrane-vacuolar membrane (t_1315)
   1-phosphatidyl-1D-myo-inositol (1-18:3, 2-18:3) [endoplasmic reticulum membrane] <=> 1-phosphatidyl-1D-myo-inositol (1-18:3, 2-18:3) [vacuolar membrane]

2806. phosphatidylinositol 4-kinase (1-18:3, 2-18:3), vacuolar membrane (t_0654)
   1-phosphatidyl-1D-myo-inositol (1-18:3, 2-18:3) + ATP => 1-phosphatidyl-1D-myo-inositol 4-phosphate (1-18:3, 2-18:3) + H+ + ADP  (vacuolar membrane)
   Genes: RHTO_02338

2807. 1-phosphatidyl-1D-myo-inositol (1-18:3, 2-18:3) transport, ER membrane-nucleus (t_1414)
   1-phosphatidyl-1D-myo-inositol (1-18:3, 2-18:3) [endoplasmic reticulum membrane] <=> 1-phosphatidyl-1D-myo-inositol (1-18:3, 2-18:3) [nucleus]

2808. phosphatidylinositol 4-kinase (1-18:3, 2-18:3), nucleus (t_0672)
   1-phosphatidyl-1D-myo-inositol (1-18:3, 2-18:3) + ATP => 1-phosphatidyl-1D-myo-inositol 4-phosphate (1-18:3, 2-18:3) + ADP + H+  (nucleus)
   Genes: RHTO_02780 or RHTO_03971

2809. PI 4-P 5-kinase (1-18:3, 2-18:3), nucleus (t_0681)
   1-phosphatidyl-1D-myo-inositol 4-phosphate (1-18:3, 2-18:3) + ATP => 1-phosphatidyl-1D-myo-inositol 4,5-bisphosphate (1-18:3, 2-18:3) + ADP + H+  (nucleus)
   Genes: RHTO_00646

2810. PI 4,5-P2 phospholipase C (1-18:3, 2-18:3), nucleus (t_0866)
   1-phosphatidyl-1D-myo-inositol 4,5-bisphosphate (1-18:3, 2-18:3) + H2O => diglyceride (1-18:3, 2-18:3) + 1D-myo-inositol 1,4,5-trisphosphate + H+  (nucleus)
   Genes: RHTO_03876

2811. 1-phosphatidyl-1D-myo-inositol 4,5-bisphosphate (1-18:3, 2-18:3) transport, nucleus-cytoplasm (t_1129)
   1-phosphatidyl-1D-myo-inositol 4,5-bisphosphate (1-18:3, 2-18:3) [nucleus] <=> 1-phosphatidyl-1D-myo-inositol 4,5-bisphosphate (1-18:3, 2-18:3) [cytoplasm]

2812. PI 4,5-P2 phospholipase C (1-18:3, 2-18:3), cytoplasm (t_0857)
   1-phosphatidyl-1D-myo-inositol 4,5-bisphosphate (1-18:3, 2-18:3) + H2O => diglyceride (1-18:3, 2-18:3) + H+ + 1D-myo-inositol 1,4,5-trisphosphate  (cytoplasm)
   Genes: RHTO_03876

2813. PI 4,5-P2 phosphatase (1-18:3, 2-18:3), cytoplasm (t_0992)
   1-phosphatidyl-1D-myo-inositol 4,5-bisphosphate (1-18:3, 2-18:3) + H2O => 1-phosphatidyl-1D-myo-inositol 4-phosphate (1-18:3, 2-18:3) + phosphate  (cytoplasm)
   Genes: RHTO_02964

2814. 1-phosphatidyl-1D-myo-inositol 4-phosphate (1-18:3, 2-18:3) SLIME rxn (t_1535)
   1-phosphatidyl-1D-myo-inositol 4-phosphate (1-18:3, 2-18:3) => 0.55686 C18:3 chain + 0.85504 1-phosphatidyl-1D-myo-inositol backbone  (cytoplasm)

2815. 1-phosphatidyl-1D-myo-inositol 4,5-bisphosphate (1-18:3, 2-18:3) transport, cell envelope-cytoplasm (t_1111)
   1-phosphatidyl-1D-myo-inositol 4,5-bisphosphate (1-18:3, 2-18:3) [cell envelope] <=> 1-phosphatidyl-1D-myo-inositol 4,5-bisphosphate (1-18:3, 2-18:3) [cytoplasm]